MNXR180639: R_REner01_p

Reaction: 3 ATP (MNXM3) + O2 (MNXM735438) + 2 NADPH (MNXM738702) = 3 ADP (MNXM40333) + 8 hv (MNXM527199) + 2 NADP(+) (MNXM5) + 3 phosphate (MNXM9) + 2 H2O (WATER)
Not balanced or not checked.

The same reaction in each source database:
- ModelSEED rxn34325 (R_REner01_p): 2 H2O + 2 NADP + 3 ADP + 3 Phosphate + 8 hv = 3 ATP + 2 NADPH + O2 + 2 H+
